Automatic matches of the figure's words to Homo sapiens gene names (unchecked): TLR4, MYD88, SYK, SRC, IL1B

Caption: The proposed anti-inflammatory pathway of beauvericin (BEA) in macrophages (adapted from Yoo et al., ).
Paper: A Review on the Synthesis and Bioactivity Aspects of Beauvericin, a Fusarium Mycotoxin. Qinghua Wu, et al. Front Pharmacol. 2018;9:1338. PMC6256083, F5
Pathway figure: Proposed anti-inflammatory pathway of beauvericin (BEA) in macrophages (adapted from Yoo et al., )
